Curated chemical-gene interactions, Comparative Toxicogenomics Database
Organism: Mus musculus x Rattus norvegicus

The compound results in increased phosphorylation of protein:
- AKT1, GSK3B, INSR (PMID 25623533)

The compound results in decreased activity of protein:
- PTPN1 (PMID 25623533)

Compound: claramine (MeSH C000597478)
